Sugar efflux transporter (sotB, b1528, UniProt P31122)

Organism: Escherichia coli K-12 MG1655
Location: Cell inner membrane; Multi-pass membrane protein
General function: Involved in transmembrane transport
Specific function: Involved in the efflux of sugars. The physiological role may be the reduction of the intracellular concentration of toxic sugars or sugar metabolites. Transports L-arabinose and to a lesser extent IPTG. Seems to contribute to the control of the arabinose regulon

Metabolites
alpha-Lactose; Hydrogen ion; L-Arabinose; Melibiose

Gene Ontology
Process: establishment of localization; transmembrane transport; transport

References
PMID 9097039, PMID 9278503, PMID 10094697, PMID 10438792, PMID 8383113, PMID 15919996, PMID 16738553